m7G tRNA methylation by METTL1 and WDR4 (Human)
Organism: Homo sapiens
Type: Gene Ontology causal activity model

Steps, upstream to downstream:
1. enzyme activator activity, enabled by WDR4 [PMID 36599982, PMID 36599985]
   input: METTL1 [PMID 36599982, PMID 36599985]
   occurs in: nucleus [PMID 15861136]
   part of: tRNA (guanine-N7)-methylation [PMID 36599982, PMID 36599985]
   directly positively regulates (+) step 3 (METTL1 tRNA (guanine(46)-N7)-methyltransferase activity) [PMID 36599982, PMID 36599985]

2. protein serine/threonine kinase activity, enabled by AKT1 [PMID 15861136]
   input: METTL1 [PMID 15861136]
   occurs in: nucleus [PMID 20333297]
   part of: regulation of tRNA methylation [PMID 15861136]
   directly negatively regulates (-) step 3 (METTL1 tRNA (guanine(46)-N7)-methyltransferase activity) [PMID 15861136]

3. tRNA (guanine(46)-N7)-methyltransferase activity, enabled by METTL1 [PMID 36599982, PMID 36599985]
   occurs in: nucleus [PMID 15861136]
   part of: tRNA (guanine-N7)-methylation (part of tRNA stabilization) [PMID 36599982, PMID 36599985]

Gene products: AKT1, METTL1, WDR4